Heme O biosynthesis in Pseudomonas putida (strain ATCC 700007 / DSM 6899 / JCM 31910 / BCRC 17059 / LMG 24140 / F1)

Class: Porphyrin-containing compound metabolism

Sub-pathway: heme O from protoheme
Step 1 of 1: Protoheme IX farnesyltransferase 1, gene cyoE1 (Pput_0127), UniProt A5VWP2, EC 2.5.1.141
  heme b + (2E,6E)-farnesyl diphosphate + H2O = Fe(II)-heme o + diphosphate [RHEA:28070]
  Location: Cell inner membrane; Multi-pass membrane protein
  Function: Converts heme B (protoheme IX) to heme O by substitution of the vinyl group on carbon 2 of heme B porphyrin ring with a hydroxyethyl farnesyl side group.
  Evidence for the pathway: by sequence model
Step 1 of 1: Protoheme IX farnesyltransferase 2, gene cyoE2 (Pput_0839), UniProt A5VYP1, EC 2.5.1.141
  heme b + (2E,6E)-farnesyl diphosphate + H2O = Fe(II)-heme o + diphosphate [RHEA:28070]
  Location: Cell inner membrane; Multi-pass membrane protein
  Evidence for the pathway: by sequence model
